Drug: Etocrylene (USAN)
KEGG drug D04101
Also called: Etocrilene (INN)

[Properties]
* Formula: C18H15NO2
* Exact mass: 277.1103
* Mol weight: 277.32

[Efficacy]
* Ultraviolet screen

[Cross-references]
* CAS: 5232-99-5
* PubChem: 47206053
* LigandBox: D04101
* NIKKAJI: J8.822F
